ZNF585B: innate immunity interactions
Curated in InnateDB. Organism: Homo sapiens.

- Ipo13 interacts with ZNF585B (physical association). two hybrid, PMID 27993670